Glycine biosynthesis in Ruegeria pomeroyi (strain ATCC 700808 / DSM 15171 / DSS-3) (Silicibacter pomeroyi)

Class: Amino-acid biosynthesis

Sub-pathway: glycine from L-serine
Step 1 of 1: Serine hydroxymethyltransferase, gene glyA1 (SPO1572), UniProt Q5LPA8, EC 2.1.2.1
  (6R)-5,10-methylene-5,6,7,8-tetrahydrofolate + glycine + H2O = (6S)-5,6,7,8-tetrahydrofolate + L-serine [RHEA:15481]
  Cofactors: pyridoxal 5'-phosphate
  Location: Cytoplasm
  Evidence for the pathway: by sequence model
